MNXR194602: reaction in the MetaNetX namespace

Reaction: PMF (MNXM01) [side 1] + L-galactose (MNXM1092989) [side 1] = PMF (MNXM01) [side 2] + L-galactose (MNXM1092989) [side 2]
Mass and charge balanced. Transport between compartments.
Compounds:
- PMF (MNXM01; mnx:PMF), H, charge 1, SMILES [H+]
- L-galactose (MNXM1092989; chebi:37619), C6H12O6, charge 0, SMILES OC[C@@H]1OC(O)[C@@H](O)[C@H](O)[C@@H]1O

The same reaction in each source database:
- Rhea 66432: L-galactose(out) + H(+)(out) = L-galactose(in) + H(+)(in)
